Reaction: Reduced acceptor + but-2-enoyl-CoA = butanoyl-CoA + Acceptor
Not balanced or not checked.
Compounds:
- Reduced acceptor (MNXM1102420; sabiorkM:3063)
- but-2-enoyl-CoA (MNXM1363935; chebi:36926), C25H40N7O17P3S, charge 0, SMILES CC=CC(=O)SCCNC(=O)CCNC(=O)[C@H](O)C(C)(C)COP(=O)(O)OP(=O)(O)OC[C@H]1O[C@@H](N2C=NC3=C2N=CN=C3N)[C@H](O)[C@@H]1OP(=O)(O)O
- butanoyl-CoA (MNXM1104300; chebi:57371), C25H38N7O17P3S, charge -4, SMILES CCCC(=O)SCCNC(=O)CCNC(=O)[C@H](O)C(C)(C)COP(=O)([O-])OP(=O)([O-])OC[C@H]1O[C@@H](N2C=NC3=C2N=CN=C3N)[C@H](O)[C@@H]1OP(=O)([O-])[O-]
- Acceptor (MNXM8975; keggC:C00028)

The same reaction in each source database:
- SABIO-RK: Butanoyl-CoA + Acceptor = Crotonoyl-CoA + Reduced acceptor

Names: short-chain acyl-CoA dehydrogenase; medium-chain acyl-CoA dehydrogenase
EC numbers: 1.3.8.1 (short-chain acyl-CoA dehydrogenase); 1.3.8.7 (medium-chain acyl-CoA dehydrogenase)
Source identifiers: SABIO-RK 1415
MetaNetX MNXR132626
